Pathway: malonyl-CoA biosynthesis
Organism: Xanthomonas oryzae pv. oryzae (strain PXO99A)

Class: Lipid metabolism

Sub-pathway: malonyl-CoA from acetyl-CoA
Step 1 of 1: Acetyl-coenzyme A carboxylase carboxyl transferase subunit alpha, gene accA (PXO_01820), UniProt B2SR15, EC 2.1.3.15
  N(6)-carboxybiotinyl-L-lysyl-[protein] + acetyl-CoA = N(6)-biotinyl-L-lysyl-[protein] + malonyl-CoA [RHEA:54728]
  Location: Cytoplasm
  Function: Component of the acetyl coenzyme A carboxylase (ACC) complex. First, biotin carboxylase catalyzes the carboxylation of biotin on its carrier protein (BCCP) and then the CO(2) group is transferred by the carboxyltransferase to acetyl-CoA to form malonyl-CoA.
  Evidence for the pathway: by sequence model
Step 1 of 1: Acetyl-coenzyme A carboxylase carboxyl transferase subunit beta, gene accD (PXO_01273), UniProt B2SVN4, EC 2.1.3.15
  N(6)-carboxybiotinyl-L-lysyl-[protein] + acetyl-CoA = N(6)-biotinyl-L-lysyl-[protein] + malonyl-CoA [RHEA:54728]
  Cofactors: Zn(2+)
  Location: Cytoplasm
  Function: Component of the acetyl coenzyme A carboxylase (ACC) complex. Biotin carboxylase (BC) catalyzes the carboxylation of biotin on its carrier protein (BCCP) and then the CO(2) group is transferred by the transcarboxylase to acetyl-CoA to form malonyl-CoA.
  Evidence for the pathway: by sequence model
